L-glucitol:NAD+ 2-oxidoreductase
KEGG reaction R08536

## Equation
L-Glucitol + NAD+ <=> L-Fructose + NADH + H+

## Compounds
* NAD+ (C00003, C21H28N7O14P2)
* NADH (C00004, C21H29N7O14P2)
* H+ (C00080, H)
* L-Fructose (C01719, C6H12O6)
* L-Glucitol (C01722, C6H14O6)

## Substrate-product pairs
* NAD+ / NADH (RC00001)
* L-Fructose / L-Glucitol (RC00085)

## Enzymes
* D-iditol 2-dehydrogenase (EC 1.1.1.15)

## Cross-references
* RHEA: 68111
